Reaction: Lolitrem E + NADPH + Oxygen + H+ <=> Lolitrem B + NADP+ + 2 H2O
KEGG reaction R10368

Equation
Lolitrem E + NADPH + Oxygen + H+ <=> Lolitrem B + NADP+ + 2 H2O

Compounds
- H2O (C00001, H2O)
- NADPH (C00005, C21H30N7O17P3)
- NADP+ (C00006, C21H29N7O17P3)
- Oxygen (C00007, O2)
- H+ (C00080, H)
- Lolitrem E (C20550, C42H57NO7)
- Lolitrem B (C20551, C42H55NO7)

Substrate-product pairs
- NADPH / NADP+ (RC00001)
- Lolitrem E / Lolitrem B (RC03240)

Pathways
- Indole diterpene alkaloid biosynthesis (map00403)
- Biosynthesis of secondary metabolites (map01110)

Enzymes
- (EC 1.14.21.-)

Orthologs
- cytochrome P450 monooxygenase (LTMK, K18397)

Comment
- cytochrome P450 monooxygenase, LtmK
